Organism: Mus musculus

Receptors in cell-cell communication lists:
1. Ager (Advanced glycation end product-specific receptor): listed by ConnectomeDB2025, LIANA mouse consensus; PMID 23729438, 25945582
2. Alcam (CD166 antigen): listed by CellTalkDB, ConnectomeDB2025; PMID 23729438
3. Fgfr1 (Fibroblast growth factor receptor 1): listed by CellTalkDB, Yuzwa 2016; PMID 21693575

Ligand: S100b
Protein name: Protein S100-B